# 4-Iodo-3-nitrobenzamide
Type: chemical
Organism: Homo sapiens
Identifier: CID:9796068

Targets:
- 4-Iodo-3-nitrobenzamide (chemical) down-regulates PARP1 by chemical inhibition. Other